luteolin 3'-glucuronide
organism not stated, Comparative Toxicogenomics Database, MeSH C428530

Interactions in context:
- SLCO1B1 protein results in increased uptake of luteolin 3'-glucuronide (PMID 32009392)
- SLCO1B3 protein results in increased uptake of luteolin 3'-glucuronide (PMID 32009392)
